Curated chemical-gene interactions, Comparative Toxicogenomics Database
Organism: Rattus norvegicus

The compound results in increased activity of protein:
- Casp3 (PMID 20619253)

Interactions in context:
- [PTGR1 protein co-treated with NADP] affects the reduction of the compound (PMID 11524419)
- SLC25A4 protein binds to the compound (PMID 17385840)

Effects on cell and tissue processes:
- cyclohexyl carbamic acid 3'-carbamoylbiphenyl-3-yl ester promotes the reaction [[[Desoxycorticosterone Acetate co-treated with Sodium Chloride, Dietary] results in increased lipid oxidation] which results in increased abundance of the compound], in Kidney (PMID 30502333)
- [[Desoxycorticosterone Acetate co-treated with Sodium Chloride, Dietary] results in increased lipid oxidation] which results in increased abundance of the compound, in Kidney (PMID 30502333)

Compound: 4-hydroxy-2-hexenal (MeSH C045934)
